MNXR175916: cytochrome P450 90C1

Reaction: H(+) + (22S,24R)-22-hydroxy-5alpha-ergostan-3-one + O2 + NADPH = NADP(+) + 3-dehydro-6-deoxoteasterone + H2O
Mass and charge balanced.
EC numbers: 1.14.13.112 (Transferred entry: 1.14.14.147)

The same reaction in each source database:
- ModelSEED rxn21400 (cytochrome P450 90C1; 3-epi-6-deoxocathasterone 2,3-monooxygenase; 3-epi-6-deoxocathasterone 23-monooxygenase; 3-epi-6-deoxocathasterone,NADPH:oxygen oxidoreductase (C-23-hydroxylating); CYP90C1; CYP90D1; RXN-11101.v): NADPH + O2 + H+ + 22alpha-Hydroxy-5alpha-campestan-3-one = H2O + NADP + 3-Dehydro-6-deoxoteasterone
- ModelSEED rxn38326 (3-epi-6-deoxocathasterone 2,3-monooxygenase; 3-epi-6-deoxocathasterone 23-monooxygenase; 3-epi-6-deoxocathasterone,NADPH:oxygen oxidoreductase (C-23-hydroxylating); CYP90C1; CYP90D1; RXN-11101.e; cytochrome P450 90C1): NADPH + O2 + H+ + 22alpha-Hydroxy-5alpha-campestan-3-one = H2O + NADP + 3-Dehydro-6-deoxoteasterone
